geodin biosynthesis (MetaCyc pathway; reactions matched in BKMS-react)

1. S-adenosyl-L-methionine + emodin = S-adenosyl-L-homocysteine + questin
   enzyme: emodin O-methyltransferase (EC 2.1.1.283)
   note: natural substrates
   ids: MetaCyc RXN-13550; SABIO-RK 14514; BRENDA BR50629
2. S-adenosyl-L-methionine + demethylsulochrin = sulochrin + S-adenosyl-L-homocysteine
   enzyme:  (EC 2.1.1)
   note: natural substrates
   ids: MetaCyc RXN-13551
3. dihydrogeodin + dioxygen = (+)-geodin + H2O
   enzyme: sulochrin oxidase [(+)-bisdechlorogeodin-forming] (EC 1.21.3.4);  (EC 1.10.3)
   note: natural substrates
   ids: MetaCyc RXN-13553; BRENDA BS287710
4. sulochrin + chloride + dioxygen + FADH2 = dihydrogeodin + H2O + FAD
   enzyme:  (EC 1.14.19)
   note: natural substrates
   ids: MetaCyc RXN-13552
5. questin + NADPH + H+ + O2 = demethylsulochrin + NADP+
   enzyme: questin monooxygenase (EC 1.14.13.43)
   note: natural substrates
   ids: KEGG R02417; MetaCyc QUESTIN-MONOOXYGENASE-RXN; BRENDA BR37105
Gene names in square brackets are Swiss-Prot proteins with that EC number.